Relations of Homo sapiens ARL15 in Comparative Toxicogenomics Database, through Pathway Commons
This database curates links between chemicals and genes. Its gene-to-gene pairs are inferred by rule, often only because both genes are linked to the same chemical, so the cited papers may not show a direct effect.

ARL15 is affected by (-)-epigallocatechin 3-gallate [PMID 22079256]; CGP 52608 [PMID 28238834]; Lactic Acid [PMID 30851411]; N(alpha)-methyl-L-tryptophan [PMID 31054353]; Nicotine [PMID 28065790]; aflatoxin B1 [PMID 20106945, 30157460]; aristolochic acid A [PMID 33212167]; benzo[a]pyrene [PMID 19770486, 20106945, 20713471, 21569818, 21715664, 27901495 and 1 more]; benzo[e]pyrene [PMID 30157460]; bisphenol A [PMID 31601247]; cadmium atom [PMID 35301059]; chromium(6+) [PMID 30690063]; cisplatin [PMID 27392435]; cyclosporin A [PMID 20106945, 27989131]; dicrotophos [PMID 28302478]; dimethylarsinous acid [PMID 23487506]; doxorubicin [PMID 29803840]; flavouring agent [PMID 28065790]; fulvestrant [PMID 31601247]; glycerol [PMID 28065790]; methapyrilene [PMID 30157460]; ozone [PMID 35430440]; paracetamol [PMID 22230336, 33387578]; potassium chromate [PMID 22079256, 22714537]; propane-1,2-diol [PMID 28065790].
ARL15 is affected by quercetin [PMID 21632981]; silicon dioxide [PMID 25895662]; sodium arsenite [PMID 34032870]; urethane [PMID 28818685]; valproic acid [PMID 23179753, 28001369, 29154799].
ARL15 is in a complex with RORA.